Organism: Homo sapiens

Regulation collected from pathway and interaction resources:
1. 5311358 acts on [this gene product] [Guide2Pharma; PMID 8688080]
2. Binding partners, no direction known: DRD4 [HPRD, InnateDB; PMID 12297500]; KCNJ6 [BioGRID, HPRD, InnateDB; PMID 10956667, 12297500]

Intercellular roles and location: ion channel, peripheral, receptor, transmembrane, transporter

Target: KCNJ9
Identifier: Q92806
Protein name: G protein-activated inward rectifier potassium channel 3